ZNF397: innate immunity interactions
Curated in InnateDB. Organism: Homo sapiens.

ZNF397 interacts with FAM91A1 (physical association). anti tag coimmunoprecipitation, epithelial cell, embryonic kidney cell line, PMID 26186194
ZNF397 interacts with LEPRE1 (physical association). anti tag coimmunoprecipitation, epithelial cell, embryonic kidney cell line, PMID 26186194
ZNF397 interacts with PGBD1 (physical association). anti tag coimmunoprecipitation, epithelial cell, embryonic kidney cell line, PMID 26186194
ZNF397 interacts with RFWD2 (physical association). anti tag coimmunoprecipitation, epithelial cell, embryonic kidney cell line, PMID 26186194
ZNF397 interacts with SCAND1 (physical association). anti tag coimmunoprecipitation, epithelial cell, embryonic kidney cell line, PMID 26186194
ZNF397 interacts with SCAND3 (physical association). anti tag coimmunoprecipitation, epithelial cell, embryonic kidney cell line, PMID 26186194
ZNF397 interacts with SNX1 (physical association). anti tag coimmunoprecipitation, epithelial cell, embryonic kidney cell line, PMID 26186194
ZNF397 interacts with STK40 (physical association). anti tag coimmunoprecipitation, epithelial cell, embryonic kidney cell line, PMID 26186194
ZNF397 interacts with WDR11 (physical association). anti tag coimmunoprecipitation, epithelial cell, embryonic kidney cell line, PMID 26186194
ZNF397 interacts with ZKSCAN1 (physical association). anti tag coimmunoprecipitation, epithelial cell, embryonic kidney cell line, PMID 26186194
ZNF397 interacts with ZKSCAN3 (physical association). anti tag coimmunoprecipitation, epithelial cell, embryonic kidney cell line, PMID 26186194
ZNF397 interacts with ZKSCAN4 (physical association). anti tag coimmunoprecipitation, epithelial cell, embryonic kidney cell line, PMID 26186194
ZNF397 interacts with ZNF174 (physical association). anti tag coimmunoprecipitation, epithelial cell, embryonic kidney cell line, PMID 26186194
ZNF397 interacts with ZNF192 (physical association). anti tag coimmunoprecipitation, epithelial cell, embryonic kidney cell line, PMID 26186194
ZNF397 interacts with ZNF197 (physical association). anti tag coimmunoprecipitation, epithelial cell, embryonic kidney cell line, PMID 26186194
ZNF397 interacts with ZNF213 (physical association). anti tag coimmunoprecipitation, epithelial cell, embryonic kidney cell line, PMID 26186194
ZNF397 interacts with ZNF232 (physical association). anti tag coimmunoprecipitation, epithelial cell, embryonic kidney cell line, PMID 26186194
ZNF397 interacts with ZNF24 (physical association). anti tag coimmunoprecipitation, epithelial cell, embryonic kidney cell line, PMID 26186194
ZNF397 interacts with ZNF263 (physical association). anti tag coimmunoprecipitation, epithelial cell, embryonic kidney cell line, PMID 26186194
ZNF397 interacts with ZNF394 (physical association). anti tag coimmunoprecipitation, epithelial cell, embryonic kidney cell line, PMID 26186194
ZNF397 interacts with ZNF444 (physical association). anti tag coimmunoprecipitation, epithelial cell, embryonic kidney cell line, PMID 26186194
ZNF397 interacts with ZNF446 (physical association). anti tag coimmunoprecipitation, epithelial cell, embryonic kidney cell line, PMID 26186194
ZNF397 interacts with ZNF496 (physical association). anti tag coimmunoprecipitation, epithelial cell, embryonic kidney cell line, PMID 26186194
ZNF397 interacts with ZNF500 (physical association). anti tag coimmunoprecipitation, epithelial cell, embryonic kidney cell line, PMID 26186194
ZNF397 interacts with ZSCAN20 (physical association). anti tag coimmunoprecipitation, epithelial cell, embryonic kidney cell line, PMID 26186194
ZNF397 interacts with ZSCAN21 (physical association). anti tag coimmunoprecipitation, epithelial cell, embryonic kidney cell line, PMID 26186194
ZNF397 interacts with ZSCAN29 (physical association). anti tag coimmunoprecipitation, epithelial cell, embryonic kidney cell line, PMID 26186194
ZNF397 interacts with ZSCAN30 (physical association). anti tag coimmunoprecipitation, epithelial cell, embryonic kidney cell line, PMID 26186194
ZNF434 interacts with ZNF397 (physical association). anti tag coimmunoprecipitation, epithelial cell, embryonic kidney cell line, PMID 26186194